MNXR171330: reaction in the MetaNetX namespace

Reaction: N,N'-diacetylchitobiose (MNXM1106005) + O2 (MNXM735438) = H2O2 (MNXM732620) + N,N'-diacetylchitobiono-1,5-lactone (MNXM746987)
Mass and charge balanced.

The same reaction in each source database:
- Rhea 59544: N,N'-diacetylchitobiose + O2 = N,N'-diacetylchitobiono-1,5-lactone + H2O2
